Muscarinic Agonists
Didelphis virginiana, Comparative Toxicogenomics Database, MeSH D018721

Interactions in context:
- [disodium (R,R)-5-(2-((2-(3-chlorophenyl)-2-hydroxyethyl)-amino)propyl)-1,3-benzodioxole-2,3-dicarboxylate binds to and results in increased activity of ADRB3 protein] which results in decreased activity of Muscarinic Agonists (PMID 12404226)
